Target: RAR-related orphan receptor-β
Class: nuclear hormone receptor
Family: 1F. Retinoic acid-related orphans
Genes: human RORB; mouse Rorb; rat Rorb

Ligands:
1. Endogenous: tretinoin (agonist, selective; human; PMID 12958591)
2. Endogenous: tretinoin (antagonist; pKi 6.5; human; PMID 12958591)
3. Endogenous: tretinoin (antagonist; pIC50 9.8; human; PMID 12958591)
4. CD2314 (agonist, selective; pKd 6.8; human; PMID 19470764)
5. ALRT 1550 (antagonist; pIC50 10.4; human; PMID 12958591)
6. ALRT 1550 (antagonist; pKi 6.8; human; PMID 12958591)
7. all-trans-4-oxo-retinoic acid (antagonist; pKi 6.1; human; PMID 12958591)
8. all-trans-4-oxo-retinoic acid (antagonist; pIC50 9.3; human; PMID 12958591)